Left side:
- 7-amido-7-carbaguanine [ADG]: CHEBI:190446; formula C7H7N5O2, charge 0; SMILES NC(=O)c1c[nH]c2nc(N)[nH]c(=O)c12
- ATP [ATP(4−)]: CHEBI:30616; formula C10H12N5O13P3, charge -4; SMILES Nc1ncnc2c1ncn2[C@@H]1O[C@H](COP(=O)([O-])OP(=O)([O-])OP(=O)([O-])[O-])[C@@H](O)[C@H]1O
Right side:
- 7-iminomethyladenylyl-7-carbaguanine [7-iminomethyladenylyl-7-carbaguanine(1−)]: CHEBI:234257; formula C17H18N10O8P, charge -1; SMILES N=C(OP(=O)([O-])OC[C@H]1O[C@@H](n2cnc3c(N)ncnc32)[C@H](O)[C@@H]1O)c1c[nH]c2nc(N)[nH]c(=O)c12
- diphosphate [diphosphate(3−)]: CHEBI:33019; formula HO7P2, charge -3; SMILES O=P([O-])([O-])OP(=O)([O-])O
Reaction SMILES (left to right): NC(=O)C1=CNC2=C1C(=O)NC(N)=N2.NC1=NC=NC2=C1N=CN2[C@@H]1O[C@H](COP(=O)([O-])OP(=O)([O-])OP(=O)([O-])[O-])[C@@H](O)[C@H]1O>>N=C(OP(=O)([O-])OC[C@H]1O[C@@H](N2/C=N\C3=C2N=CN=C3N)[C@H](O)[C@@H]1O)C1=CNC2=C1C(=O)N/C(N)=N\2.O=P([O-])([O-])OP(=O)([O-])O
Status: approved, chemically balanced.

- Pseudomonas putida (Arthrobacter siderocapsulatus): queC, 7-cyano-7-deazaguanine synthase (Q9WWW8; physiological direction left-to-right; by sequence model)
- Pseudomonas putida (strain ATCC 47054 / DSM 6125 / CFBP 8728 / NCIMB 11950 / KT2440): queC, 7-cyano-7-deazaguanine synthase (Q88NI3; physiological direction left-to-right; by sequence model)
- Pseudomonas putida (strain ATCC 700007 / DSM 6899 / JCM 31910 / BCRC 17059 / LMG 24140 / F1): queC, 7-cyano-7-deazaguanine synthase (A5VZV6; physiological direction left-to-right; by sequence model)
- Pseudomonas putida (strain GB-1): queC, 7-cyano-7-deazaguanine synthase (B0KTI3; physiological direction left-to-right; by sequence model)
- Pseudomonas putida (strain W619): queC, 7-cyano-7-deazaguanine synthase (B1JD61; physiological direction left-to-right; by sequence model)
- Pseudomonas savastanoi pv. phaseolicola (strain 1448A / Race 6) (Pseudomonas syringae pv. phaseolicola (strain 1448A / Race 6)): queC, 7-cyano-7-deazaguanine synthase (Q48FD4; physiological direction left-to-right; by sequence model)
- Pseudomonas syringae pv. syringae (strain B728a): queC, 7-cyano-7-deazaguanine synthase (Q4ZWK2; physiological direction left-to-right; by sequence model)
- Pseudomonas syringae pv. tomato (strain ATCC BAA-871 / DC3000): queC, 7-cyano-7-deazaguanine synthase (Q87Y44; physiological direction left-to-right; by sequence model)
- Psychrobacter arcticus (strain DSM 17307 / VKM B-2377 / 273-4): queC, 7-cyano-7-deazaguanine synthase (Q4FTN4; physiological direction left-to-right; by sequence model)
- Psychrobacter cryohalolentis (strain ATCC BAA-1226 / DSM 17306 / VKM B-2378 / K5): queC, 7-cyano-7-deazaguanine synthase (Q1QCP3; physiological direction left-to-right; by sequence model)
- Psychrobacter sp. (strain PRwf-1): queC, 7-cyano-7-deazaguanine synthase (A5WGB5; physiological direction left-to-right; by sequence model)
- Psychromonas ingrahamii (strain DSM 17664 / CCUG 51855 / 37): queC, 7-cyano-7-deazaguanine synthase (A1STX3; physiological direction left-to-right; by sequence model)
- Pyrobaculum aerophilum (strain ATCC 51768 / DSM 7523 / JCM 9630 / CIP 104966 / NBRC 100827 / IM2): queC, 7-cyano-7-deazaguanine synthase (Q8ZVX7; physiological direction left-to-right; by sequence model)
- Pyrococcus abyssi (strain GE5 / Orsay): queC, 7-cyano-7-deazaguanine synthase (Q9V2I3; physiological direction left-to-right; by sequence model)
- Pyrococcus furiosus (strain ATCC 43587 / DSM 3638 / JCM 8422 / Vc1): queC, 7-cyano-7-deazaguanine synthase (Q8U4N3; physiological direction left-to-right; by sequence model)
- Pyrococcus horikoshii (strain ATCC 700860 / DSM 12428 / JCM 9974 / NBRC 100139 / OT-3): queC, 7-cyano-7-deazaguanine synthase (O57836; physiological direction left-to-right; by sequence model)
- Ralstonia nicotianae (strain ATCC BAA-1114 / GMI1000) (Ralstonia solanacearum): queC, 7-cyano-7-deazaguanine synthase (Q8Y1F2; physiological direction left-to-right; by sequence model)
- Ralstonia pickettii (strain 12J): queC, 7-cyano-7-deazaguanine synthase (B2U7H6; physiological direction left-to-right; by sequence model)
- Rhizobium etli (strain ATCC 51251 / DSM 11541 / JCM 21823 / NBRC 15573 / CFN 42): queC, 7-cyano-7-deazaguanine synthase (Q2K3X0; physiological direction left-to-right; by sequence model)
- Rhizobium etli (strain CIAT 652): queC, 7-cyano-7-deazaguanine synthase (B3Q0Y0; physiological direction left-to-right; by sequence model)
- Rhizobium johnstonii (strain DSM 114642 / LMG 32736 / 3841) (Rhizobium leguminosarum bv. viciae): queC, 7-cyano-7-deazaguanine synthase (Q1MBE0; physiological direction left-to-right; by sequence model)
- Rhizobium leguminosarum bv. trifolii (strain WSM2304): queC, 7-cyano-7-deazaguanine synthase (B5ZR38; physiological direction left-to-right; by sequence model)
- Rhizobium meliloti (strain 1021) (Ensifer meliloti) (Sinorhizobium meliloti): queC, 7-cyano-7-deazaguanine synthase (Q92UN9; physiological direction left-to-right; by sequence model)
- Rhizobium rhizogenes (strain K84 / ATCC BAA-868) (Agrobacterium radiobacter): queC, 7-cyano-7-deazaguanine synthase (B9JLH9; physiological direction left-to-right; by sequence model)
- Rhizorhabdus wittichii (strain DSM 6014 / CCUG 31198 / JCM 15750 / NBRC 105917 / EY 4224 / RW1) (Sphingomonas wittichii): queC, 7-cyano-7-deazaguanine synthase (A5V652; physiological direction left-to-right; by sequence model)
- Rhodopirellula baltica (strain DSM 10527 / NCIMB 13988 / SH1): queC, 7-cyano-7-deazaguanine synthase (Q7UFU6; physiological direction left-to-right; by sequence model)
- Rhodopseudomonas palustris (strain ATCC BAA-98 / CGA009): queC, 7-cyano-7-deazaguanine synthase (Q6N608; physiological direction left-to-right; by sequence model)
- Rhodopseudomonas palustris (strain BisA53): queC, 7-cyano-7-deazaguanine synthase (Q07ML3; physiological direction left-to-right; by sequence model)
- Rhodopseudomonas palustris (strain BisB18): queC, 7-cyano-7-deazaguanine synthase (Q213Y7; physiological direction left-to-right; by sequence model)
- Rhodopseudomonas palustris (strain BisB5): queC, 7-cyano-7-deazaguanine synthase (Q136L0; physiological direction left-to-right; by sequence model)
- Rhodopseudomonas palustris (strain HaA2): queC2, 7-cyano-7-deazaguanine synthase 2 (Q2IUE0; physiological direction left-to-right; by sequence model); queC1, 7-cyano-7-deazaguanine synthase 1 (Q2IWJ9; physiological direction left-to-right; by sequence model)
- Rhodopseudomonas palustris (strain TIE-1): queC, 7-cyano-7-deazaguanine synthase (B3QKK5; physiological direction left-to-right; by sequence model)
- Rhodospirillum rubrum (strain ATCC 11170 / ATH 1.1.1 / DSM 467 / LMG 4362 / NCIMB 8255 / S1): queC, 7-cyano-7-deazaguanine synthase (Q2RSY8; physiological direction left-to-right; by sequence model)
- Rickettsia africae (strain ESF-5): queC, 7-cyano-7-deazaguanine synthase (C3PLH1; physiological direction left-to-right; by sequence model)
- Rickettsia akari (strain Hartford): queC, 7-cyano-7-deazaguanine synthase (A8GPK3; physiological direction left-to-right; by sequence model)
- Rickettsia bellii (strain OSU 85-389): queC, 7-cyano-7-deazaguanine synthase (A8GVR7; physiological direction left-to-right; by sequence model)
- Rickettsia bellii (strain RML369-C): queC, 7-cyano-7-deazaguanine synthase (Q1RJ87; physiological direction left-to-right; by sequence model)
- Rickettsia canadensis (strain McKiel): queC, 7-cyano-7-deazaguanine synthase (A8EZR4; physiological direction left-to-right; by sequence model)
- Rickettsia conorii (strain ATCC VR-613 / Malish 7): queC, 7-cyano-7-deazaguanine synthase (Q92GQ2; physiological direction left-to-right; by sequence model)
- Rickettsia felis (strain ATCC VR-1525 / URRWXCal2) (Rickettsia azadi): queC, 7-cyano-7-deazaguanine synthase (Q4UMZ0; physiological direction left-to-right; by sequence model)
- Rickettsia massiliae (strain Mtu5): queC, 7-cyano-7-deazaguanine synthase (A8F2I5; physiological direction left-to-right; by sequence model)
- Rickettsia peacockii (strain Rustic): queC, 7-cyano-7-deazaguanine synthase (C4K2L7; physiological direction left-to-right; by sequence model)
- Rickettsia prowazekii (strain Madrid E): queC, 7-cyano-7-deazaguanine synthase (Q9ZCM9; physiological direction left-to-right; by sequence model)
- Rickettsia rickettsii (strain Iowa): queC, 7-cyano-7-deazaguanine synthase (B0BUW5; physiological direction left-to-right; by sequence model)
- Rickettsia rickettsii (strain Sheila Smith): queC, 7-cyano-7-deazaguanine synthase (A8GTC6; physiological direction left-to-right; by sequence model)
- Rickettsia typhi (strain ATCC VR-144 / Wilmington): queC, 7-cyano-7-deazaguanine synthase (Q68W43; physiological direction left-to-right; by sequence model)
- Ruegeria pomeroyi (strain ATCC 700808 / DSM 15171 / DSS-3) (Silicibacter pomeroyi): queC, 7-cyano-7-deazaguanine synthase (Q5LM13; physiological direction left-to-right; by sequence model)
- Ruegeria sp. (strain TM1040) (Silicibacter sp.): queC, 7-cyano-7-deazaguanine synthase (Q1GEY7; physiological direction left-to-right; by sequence model)
- Ruthia magnifica subsp. Calyptogena magnifica: queC, 7-cyano-7-deazaguanine synthase (A1AWK9; physiological direction left-to-right; by sequence model)
- Saccharolobus solfataricus (strain ATCC 35092 / DSM 1617 / JCM 11322 / P2) (Sulfolobus solfataricus): queC, 7-cyano-7-deazaguanine synthase (Q981C9; physiological direction left-to-right; by sequence model)
- Saccharophagus degradans (strain 2-40 / ATCC 43961 / DSM 17024): queC, 7-cyano-7-deazaguanine synthase (Q21HP4; physiological direction left-to-right; by sequence model)
- Salmonella agona (strain SL483): queC, 7-cyano-7-deazaguanine synthase (B5EXJ5; physiological direction left-to-right; by sequence model)
- Salmonella arizonae (strain ATCC BAA-731 / CDC346-86 / RSK2980): queC, 7-cyano-7-deazaguanine synthase (A9MM16; physiological direction left-to-right; by sequence model)
- Salmonella choleraesuis (strain SC-B67): queC, 7-cyano-7-deazaguanine synthase (Q57SA8; physiological direction left-to-right; by sequence model)
- Salmonella dublin (strain CT_02021853): queC, 7-cyano-7-deazaguanine synthase (B5FKW0; physiological direction left-to-right; by sequence model)
- Salmonella enteritidis PT4 (strain P125109): queC, 7-cyano-7-deazaguanine synthase (B5QU45; physiological direction left-to-right; by sequence model)
- Salmonella gallinarum (strain 287/91 / NCTC 13346): queC, 7-cyano-7-deazaguanine synthase (B5R6V6; physiological direction left-to-right; by sequence model)
- Salmonella heidelberg (strain SL476): queC, 7-cyano-7-deazaguanine synthase (B4T9F0; physiological direction left-to-right; by sequence model)
- Salmonella newport (strain SL254): queC, 7-cyano-7-deazaguanine synthase (B4SWU8; physiological direction left-to-right; by sequence model)
- Salmonella paratyphi A (strain AKU_12601): queC, 7-cyano-7-deazaguanine synthase (B5BD76; physiological direction left-to-right; by sequence model)
- Salmonella paratyphi A (strain ATCC 9150 / SARB42): queC, 7-cyano-7-deazaguanine synthase (Q5PFP1; physiological direction left-to-right; by sequence model)
- Salmonella paratyphi B (strain ATCC BAA-1250 / SPB7): queC, 7-cyano-7-deazaguanine synthase (A9MWC2; physiological direction left-to-right; by sequence model)
- Salmonella paratyphi C (strain RKS4594): queC, 7-cyano-7-deazaguanine synthase (C0Q7Y0; physiological direction left-to-right; by sequence model)
- Salmonella schwarzengrund (strain CVM19633): queC, 7-cyano-7-deazaguanine synthase (B4TMD3; physiological direction left-to-right; by sequence model)
- Salmonella typhi: queC, 7-cyano-7-deazaguanine synthase (Q8XEU3; physiological direction left-to-right; by sequence model)
- Salmonella typhimurium (strain LT2 / SGSC1412 / ATCC 700720): queC, 7-cyano-7-deazaguanine synthase (Q7CR22; physiological direction left-to-right; by sequence model)
- Serratia proteamaculans (strain 568): queC, 7-cyano-7-deazaguanine synthase (A8GAR6; physiological direction left-to-right; by sequence model)
- Shewanella amazonensis (strain ATCC BAA-1098 / SB2B): queC, 7-cyano-7-deazaguanine synthase (A1S6M5; physiological direction left-to-right; by sequence model)
- Shewanella baltica (strain OS185): queC, 7-cyano-7-deazaguanine synthase (A6WN68; physiological direction left-to-right; by sequence model)
- Shewanella baltica (strain OS195): queC, 7-cyano-7-deazaguanine synthase (A9L185; physiological direction left-to-right; by sequence model)
- Shewanella baltica (strain OS223): queC, 7-cyano-7-deazaguanine synthase (B8E544; physiological direction left-to-right; by sequence model)
- Shewanella denitrificans (strain OS217 / ATCC BAA-1090 / DSM 15013): queC, 7-cyano-7-deazaguanine synthase (Q12MM8; physiological direction left-to-right; by sequence model)
- Shewanella frigidimarina (strain NCIMB 400): queC, 7-cyano-7-deazaguanine synthase (Q082U2; physiological direction left-to-right; by sequence model)
- Shewanella halifaxensis (strain HAW-EB4): queC, 7-cyano-7-deazaguanine synthase (B0TSC0; physiological direction left-to-right; by sequence model)
- Shewanella loihica (strain ATCC BAA-1088 / PV-4): queC, 7-cyano-7-deazaguanine synthase (A3QEN0; physiological direction left-to-right; by sequence model)
- Shewanella oneidensis (strain ATCC 700550 / JCM 31522 / CIP 106686 / LMG 19005 / NCIMB 14063 / MR-1): queC, 7-cyano-7-deazaguanine synthase (Q8EE85; physiological direction left-to-right; by sequence model)
- Shewanella pealeana (strain ATCC 700345 / ANG-SQ1): queC, 7-cyano-7-deazaguanine synthase (A8H532; physiological direction left-to-right; by sequence model)
- Shewanella piezotolerans (strain WP3 / JCM 13877): queC, 7-cyano-7-deazaguanine synthase (B8CM62; physiological direction left-to-right; by sequence model)
- Shewanella putrefaciens (strain CN-32 / ATCC BAA-453): queC, 7-cyano-7-deazaguanine synthase (A4Y6J4; physiological direction left-to-right; by sequence model)
- Shewanella sediminis (strain HAW-EB3): queC, 7-cyano-7-deazaguanine synthase (A8FUY4; physiological direction left-to-right; by sequence model)
- Shewanella sp. (strain ANA-3): queC, 7-cyano-7-deazaguanine synthase (A0KX75; physiological direction left-to-right; by sequence model)
- Shewanella sp. (strain MR-4): queC, 7-cyano-7-deazaguanine synthase (Q0HII5; physiological direction left-to-right; by sequence model)
- Shewanella sp. (strain MR-7): queC, 7-cyano-7-deazaguanine synthase (Q0HVF0; physiological direction left-to-right; by sequence model)
- Shewanella sp. (strain W3-18-1): queC, 7-cyano-7-deazaguanine synthase (A1RJY8; physiological direction left-to-right; by sequence model)
- Shigella boydii serotype 18 (strain CDC 3083-94 / BS512): queC, 7-cyano-7-deazaguanine synthase (B2U4P9; physiological direction left-to-right; by sequence model)
- Shigella boydii serotype 4 (strain Sb227): queC, 7-cyano-7-deazaguanine synthase (Q325F7; physiological direction left-to-right; by sequence model)
- Shigella dysenteriae serotype 1 (strain Sd197): queC, 7-cyano-7-deazaguanine synthase (Q32JK2; physiological direction left-to-right; by sequence model)
- Shigella flexneri: queC, 7-cyano-7-deazaguanine synthase (Q83M51; physiological direction left-to-right; by sequence model)
- Shigella flexneri serotype 5b (strain 8401): queC, 7-cyano-7-deazaguanine synthase (Q0T7D9; physiological direction left-to-right; by sequence model)
- Shigella sonnei (strain Ss046): queC, 7-cyano-7-deazaguanine synthase (Q3Z4V4; physiological direction left-to-right; by sequence model)
- Shouchella clausii (strain KSM-K16) (Alkalihalobacillus clausii): queC, 7-cyano-7-deazaguanine synthase (Q5WG41; physiological direction left-to-right; by sequence model)
- Sinorhizobium fredii (strain NBRC 101917 / NGR234): queC, 7-cyano-7-deazaguanine synthase (Q6W2G5; physiological direction left-to-right; by sequence model)
- Sodalis glossinidius (strain morsitans): queC, 7-cyano-7-deazaguanine synthase (Q2NV74; physiological direction left-to-right; by sequence model)
- Solidesulfovibrio magneticus (strain ATCC 700980 / DSM 13731 / RS-1) (Desulfovibrio magneticus): queC, 7-cyano-7-deazaguanine synthase (C4XPJ3; physiological direction left-to-right; by sequence model)
- Sphingopyxis alaskensis (strain DSM 13593 / LMG 18877 / RB2256) (Sphingomonas alaskensis): queC2, 7-cyano-7-deazaguanine synthase 2 (Q1GPS4; physiological direction left-to-right; by sequence model); queC1, 7-cyano-7-deazaguanine synthase 1 (Q1GTF3; physiological direction left-to-right; by sequence model)
- Staphylococcus aureus (strain COL): queC, 7-cyano-7-deazaguanine synthase (Q5HHV8; physiological direction left-to-right; by sequence model)
- Staphylococcus aureus (strain JH1): queC, 7-cyano-7-deazaguanine synthase (A6TZJ0; physiological direction left-to-right; by sequence model)
- Staphylococcus aureus (strain JH9): queC, 7-cyano-7-deazaguanine synthase (A5IQR6; physiological direction left-to-right; by sequence model)
- Staphylococcus aureus (strain MRSA252): queC, 7-cyano-7-deazaguanine synthase (Q6GIT0; physiological direction left-to-right; by sequence model)
- Staphylococcus aureus (strain MSSA476): queC, 7-cyano-7-deazaguanine synthase (Q6GBB8; physiological direction left-to-right; by sequence model)
- Staphylococcus aureus (strain MW2): queC, 7-cyano-7-deazaguanine synthase (Q7A1I5; physiological direction left-to-right; by sequence model)
- Staphylococcus aureus (strain Mu3 / ATCC 700698): queC, 7-cyano-7-deazaguanine synthase (A7WZJ4; physiological direction left-to-right; by sequence model)
- Staphylococcus aureus (strain Mu50 / ATCC 700699): queC, 7-cyano-7-deazaguanine synthase (Q99VR1; physiological direction left-to-right; by sequence model)
- Staphylococcus aureus (strain N315): queC, 7-cyano-7-deazaguanine synthase (Q7A6U7; physiological direction left-to-right; by sequence model)
- Staphylococcus aureus (strain NCTC 8325 / PS 47): queC, 7-cyano-7-deazaguanine synthase (Q2G1X6; physiological direction left-to-right; by sequence model)
- Staphylococcus aureus (strain Newman): queC, 7-cyano-7-deazaguanine synthase (A6QF21; physiological direction left-to-right; by sequence model)
- Staphylococcus aureus (strain USA300 / TCH1516): queC, 7-cyano-7-deazaguanine synthase (A8YZY3; physiological direction left-to-right; by sequence model)
- Staphylococcus aureus (strain USA300): queC, 7-cyano-7-deazaguanine synthase (Q2FIS8; physiological direction left-to-right; by sequence model)
- Staphylococcus aureus (strain bovine RF122 / ET3-1): queC, 7-cyano-7-deazaguanine synthase (Q2YSL9; physiological direction left-to-right; by sequence model)
- Staphylococcus epidermidis (strain ATCC 12228 / FDA PCI 1200): queC, 7-cyano-7-deazaguanine synthase (Q8CTH8; physiological direction left-to-right; by sequence model)
- Staphylococcus epidermidis (strain ATCC 35984 / DSM 28319 / BCRC 17069 / CCUG 31568 / BM 3577 / RP62A): queC, 7-cyano-7-deazaguanine synthase (Q5HR20; physiological direction left-to-right; by sequence model)
- Staphylococcus haemolyticus (strain JCSC1435): queC, 7-cyano-7-deazaguanine synthase (Q4L4D0; physiological direction left-to-right; by sequence model)
- Staphylococcus saprophyticus subsp. saprophyticus (strain ATCC 15305 / DSM 20229 / NCIMB 8711 / NCTC 7292 / S-41): queC, 7-cyano-7-deazaguanine synthase (Q49VQ7; physiological direction left-to-right; by sequence model)
- Stenotrophomonas maltophilia (strain K279a): queC, 7-cyano-7-deazaguanine synthase (B2FRM5; physiological direction left-to-right; by sequence model)
- Stenotrophomonas maltophilia (strain R551-3): queC, 7-cyano-7-deazaguanine synthase (B4ST23; physiological direction left-to-right; by sequence model)
- Streptococcus mutans serotype c (strain ATCC 700610 / UA159): queC, 7-cyano-7-deazaguanine synthase (Q8DUK7; physiological direction left-to-right; by sequence model)
- Streptococcus thermophilus (strain ATCC BAA-250 / LMG 18311): queC, 7-cyano-7-deazaguanine synthase (Q5M4S5; physiological direction left-to-right; by sequence model)
- Streptococcus thermophilus (strain ATCC BAA-491 / LMD-9): queC, 7-cyano-7-deazaguanine synthase (Q03L16; physiological direction left-to-right; by sequence model)
- Streptococcus thermophilus (strain CNRZ 1066): queC, 7-cyano-7-deazaguanine synthase (Q5M064; physiological direction left-to-right; by sequence model)
- Stutzerimonas stutzeri (strain A1501) (Pseudomonas stutzeri): queC, 7-cyano-7-deazaguanine synthase (A4VN94; physiological direction left-to-right; by sequence model)
- Sulfolobus acidocaldarius (strain ATCC 33909 / DSM 639 / JCM 8929 / NBRC 15157 / NCIMB 11770): queC, 7-cyano-7-deazaguanine synthase (Q4JBY3; physiological direction left-to-right; by sequence model)
- Sulfurihydrogenibium sp. (strain YO3AOP1): queC, 7-cyano-7-deazaguanine synthase (B2V5L9; physiological direction left-to-right; by sequence model)
- Sulfurimonas denitrificans (strain ATCC 33889 / DSM 1251) (Thiomicrospira denitrificans (strain ATCC 33889 / DSM 1251)): queC, 7-cyano-7-deazaguanine synthase (Q30RN3; physiological direction left-to-right; by sequence model)
- Sulfurisphaera tokodaii (strain DSM 16993 / JCM 10545 / NBRC 100140 / 7) (Sulfolobus tokodaii): queC2, 7-cyano-7-deazaguanine synthase 2 (Q96Y49; physiological direction left-to-right; by sequence model); queC1, 7-cyano-7-deazaguanine synthase 1 (Q96ZD9; physiological direction left-to-right; by similarity)
- Sulfurovum sp. (strain NBC37-1): queC, 7-cyano-7-deazaguanine synthase (A6Q9Q9; physiological direction left-to-right; by sequence model)
- Synechococcus elongatus (strain ATCC 33912 / PCC 7942 / FACHB-805) (Anacystis nidulans R2): queC, 7-cyano-7-deazaguanine synthase (Q31NK6; physiological direction left-to-right; by sequence model)
- Synechococcus sp. (strain ATCC 27144 / PCC 6301 / SAUG 1402/1) (Anacystis nidulans): queC, 7-cyano-7-deazaguanine synthase (Q5N5K7; physiological direction left-to-right; by sequence model)
- Synechococcus sp. (strain CC9311): queC, 7-cyano-7-deazaguanine synthase (Q0I671; physiological direction left-to-right; by sequence model)
- Synechococcus sp. (strain CC9605): queC, 7-cyano-7-deazaguanine synthase (Q3AGF3; physiological direction left-to-right; by sequence model)
- Synechococcus sp. (strain CC9902): queC, 7-cyano-7-deazaguanine synthase (Q3AUG1; physiological direction left-to-right; by sequence model)
- Synechococcus sp. (strain RCC307): queC, 7-cyano-7-deazaguanine synthase (A5GWT8; physiological direction left-to-right; by sequence model)
- Synechococcus sp. (strain WH7803): queC, 7-cyano-7-deazaguanine synthase (A5GPN0; physiological direction left-to-right; by sequence model)
- Synechocystis sp. (strain ATCC 27184 / PCC 6803 / Kazusa): queC, 7-cyano-7-deazaguanine synthase (Q55468; physiological direction left-to-right; by sequence model)
- Syntrophobacter fumaroxidans (strain DSM 10017 / MPOB): queC, 7-cyano-7-deazaguanine synthase (A0LJR5; physiological direction left-to-right; by sequence model)
- Syntrophotalea carbinolica (strain DSM 2380 / NBRC 103641 / GraBd1) (Pelobacter carbinolicus): queC, 7-cyano-7-deazaguanine synthase (Q3A090; physiological direction left-to-right; by sequence model)
- Syntrophus aciditrophicus (strain SB): queC, 7-cyano-7-deazaguanine synthase (Q2LVL3; physiological direction left-to-right; by sequence model)
- Thermococcus kodakarensis (strain ATCC BAA-918 / JCM 12380 / KOD1) (Pyrococcus kodakaraensis (strain KOD1)): queC, 7-cyano-7-deazaguanine synthase (Q5JHU5; physiological direction left-to-right; by sequence model)
- Thermoplasma acidophilum (strain ATCC 25905 / DSM 1728 / JCM 9062 / NBRC 15155 / AMRC-C165): queC, 7-cyano-7-deazaguanine synthase (Q9HJL6; physiological direction left-to-right; by sequence model)
- Thermoplasma volcanium (strain ATCC 51530 / DSM 4299 / JCM 9571 / NBRC 15438 / GSS1): queC, 7-cyano-7-deazaguanine synthase (Q979P0; physiological direction left-to-right; by sequence model)
- Thermosynechococcus vestitus (strain NIES-2133 / IAM M-273 / BP-1): queC, 7-cyano-7-deazaguanine synthase (Q8DI59; physiological direction left-to-right; by sequence model)
- Thiobacillus denitrificans (strain ATCC 25259 / T1): queC, 7-cyano-7-deazaguanine synthase (Q3SGT8; physiological direction left-to-right; by sequence model)
- Trichodesmium erythraeum (strain IMS101): queC, 7-cyano-7-deazaguanine synthase (Q114E1; physiological direction left-to-right; by sequence model)
- Trichormus variabilis (strain ATCC 29413 / PCC 7937) (Anabaena variabilis): queC, 7-cyano-7-deazaguanine synthase (Q3MAK6; physiological direction left-to-right; by sequence model)
- Verminephrobacter eiseniae (strain EF01-2): queC, 7-cyano-7-deazaguanine synthase (A1WSR5; physiological direction left-to-right; by sequence model)
- Vesicomyosocius okutanii subsp. Calyptogena okutanii (strain HA): queC, 7-cyano-7-deazaguanine synthase (A5CWP9; physiological direction left-to-right; by sequence model)
- Vibrio campbellii (strain ATCC BAA-1116): queC, 7-cyano-7-deazaguanine synthase (A7MW43; physiological direction left-to-right; by sequence model)
- Vibrio cholerae serotype O1 (strain ATCC 39315 / El Tor Inaba N16961): queC, 7-cyano-7-deazaguanine synthase (Q9KS93; physiological direction left-to-right; by sequence model)
- Vibrio cholerae serotype O1 (strain ATCC 39541 / Classical Ogawa 395 / O395): queC, 7-cyano-7-deazaguanine synthase (A5F8G4; physiological direction left-to-right; by sequence model)
- Vibrio cholerae serotype O1 (strain M66-2): queC, 7-cyano-7-deazaguanine synthase (C3LM61; physiological direction left-to-right; by sequence model)
- Vibrio parahaemolyticus serotype O3:K6 (strain RIMD 2210633): queC, 7-cyano-7-deazaguanine synthase (Q87P80; physiological direction left-to-right; by sequence model)
- Vibrio vulnificus (strain CMCP6): queC, 7-cyano-7-deazaguanine synthase (Q8D985; physiological direction left-to-right; by sequence model)
- Vibrio vulnificus (strain YJ016): queC, 7-cyano-7-deazaguanine synthase (Q7ML86; physiological direction left-to-right; by sequence model)
- Wolinella succinogenes (strain ATCC 29543 / DSM 1740 / CCUG 13145 / JCM 31913 / LMG 7466 / NCTC 11488 / FDC 602W) (Vibrio succinogenes): queC, 7-cyano-7-deazaguanine synthase (Q7M8H4; physiological direction left-to-right; by sequence model)
- Xanthomonas campestris pv. campestris (strain 8004): queC, 7-cyano-7-deazaguanine synthase (Q4UXK8; physiological direction left-to-right; by sequence model)
- Xanthomonas campestris pv. campestris (strain ATCC 33913 / DSM 3586 / NCPPB 528 / LMG 568 / P 25): queC, 7-cyano-7-deazaguanine synthase (Q8P6F6; physiological direction left-to-right; by sequence model)
- Xanthomonas campestris pv. campestris (strain B100): queC, 7-cyano-7-deazaguanine synthase (B0RPZ6; physiological direction left-to-right; by sequence model)
- Xanthomonas citri pv. citri (strain 306): queC, 7-cyano-7-deazaguanine synthase (Q8PHW1; physiological direction left-to-right; by sequence model)
- Xanthomonas euvesicatoria pv. vesicatoria (strain 85-10) (Xanthomonas campestris pv. vesicatoria): queC, 7-cyano-7-deazaguanine synthase (Q3BQG4; physiological direction left-to-right; by sequence model)
- Xanthomonas oryzae pv. oryzae (strain KACC10331 / KXO85): queC, 7-cyano-7-deazaguanine synthase (Q5H288; physiological direction left-to-right; by sequence model)
- Xanthomonas oryzae pv. oryzae (strain MAFF 311018): queC, 7-cyano-7-deazaguanine synthase (Q2P553; physiological direction left-to-right; by sequence model)
- Xanthomonas oryzae pv. oryzae (strain PXO99A): queC, 7-cyano-7-deazaguanine synthase (B2STI7; physiological direction left-to-right; by sequence model)
- Xylella fastidiosa (strain 9a5c): queC, 7-cyano-7-deazaguanine synthase (Q9PCC3; physiological direction left-to-right; by sequence model)
- Xylella fastidiosa (strain M12): queC, 7-cyano-7-deazaguanine synthase (B0U2I4; physiological direction left-to-right; by sequence model)
- Xylella fastidiosa (strain M23): queC, 7-cyano-7-deazaguanine synthase (B2I4Y4; physiological direction left-to-right; by sequence model)
- Xylella fastidiosa (strain Temecula1 / ATCC 700964): queC, 7-cyano-7-deazaguanine synthase (Q87CW1; physiological direction left-to-right; by sequence model)
- Yersinia enterocolitica serotype O:8 / biotype 1B (strain NCTC 13174 / 8081): queC, 7-cyano-7-deazaguanine synthase (A1JNM3; physiological direction left-to-right; by sequence model)
- Yersinia pestis: queC, 7-cyano-7-deazaguanine synthase (Q8ZC72; physiological direction left-to-right; by sequence model)
- Yersinia pestis (strain Pestoides F): queC, 7-cyano-7-deazaguanine synthase (A4TPD5; physiological direction left-to-right; by sequence model)
- Yersinia pestis bv. Antiqua (strain Angola): queC, 7-cyano-7-deazaguanine synthase (A9QZP5; physiological direction left-to-right; by sequence model)
- Yersinia pestis bv. Antiqua (strain Antiqua): queC, 7-cyano-7-deazaguanine synthase (Q1C4L5; physiological direction left-to-right; by sequence model)
- Yersinia pestis bv. Antiqua (strain Nepal516): queC, 7-cyano-7-deazaguanine synthase (Q1CL58; physiological direction left-to-right; by sequence model)
- Yersinia pseudotuberculosis serotype I (strain IP32953): queC, 7-cyano-7-deazaguanine synthase (Q66DS7; physiological direction left-to-right; by sequence model)
- Yersinia pseudotuberculosis serotype IB (strain PB1/+): queC, 7-cyano-7-deazaguanine synthase (B2K6W4; physiological direction left-to-right; by sequence model)
- Yersinia pseudotuberculosis serotype O:1b (strain IP 31758): queC, 7-cyano-7-deazaguanine synthase (A7FLB7; physiological direction left-to-right; by sequence model)
- Yersinia pseudotuberculosis serotype O:3 (strain YPIII): queC, 7-cyano-7-deazaguanine synthase (B1JHR4; physiological direction left-to-right; by sequence model)
- Zymomonas mobilis subsp. mobilis (strain ATCC 31821 / ZM4 / CP4): queC, 7-cyano-7-deazaguanine synthase (Q5NNR3; physiological direction left-to-right; by sequence model)

Literature: PMID:26228534, PMID:19354300

These participants make up RHEA:85183: 7-amido-7-carbaguanine + ATP = 7-iminomethyladenylyl-7-carbaguanine + diphosphate
Cross-references: MetaCyc RXN-25373
Comment: RHEA:85183 part of RHEA:27982 (part 3 of 3)
